Pathway figure: The Control of Semaphorin-1a–mediated Reverse Signaling by Opposing Pebble and RhoGAPp190 Functions in Drosophila
Paper: The Control of Semaphorin-1a–mediated Reverse Signaling by Opposing Pebble and RhoGAPp190 Functions in Drosophila. Sangyun Jeong, et al. Neuron. ;76(4):721-734. PMC3520155, F8
Text mining of the figure suggests these Drosophila melanogaster genes: RhoGAPp190, Rho1, pns, PlexA

Caption: Repulsive guidance signals specified by Sema-1a bidirectional signaling play an important role in sculpting Drosophila neuromuscular connectivity. In our model, Sema-1a forward signaling largely contributes to CNS axon guidance, whereas both forward and reverse signaling are required to induce axon-axon repulsion at specific pathway choice points in the PNS. In the PNS, two direct but opposing regulators of Rho family small GTPases, pbl and p190, are required for attractive target recognition processes that guide motor axons before reaching, or after leaving, guidance choice points. Furthermore, these proteins mediate Sema-1a reverse signaling through the control of Rho1 activity at guidance choice points and likely participate in the recognition of these choice points by axonal growth cones, an essential prerequisite for selective axon-axon defasciculation mediated by repulsive signaling pathways. We propose that Pbl links choice-point recognition signaling and Sema-1a reverse signaling, and further, that Sema-1a reverse signaling collaborates in parallel with receptor functions of PlexA to induce selective axon-axon repulsion. In addition, Pbl not only competes, but also collaborates, with p190 to regulate Sema-1a reverse signaling in a context dependent manner. Sema-1a/PlexA–mediated repulsive signaling and target recognition signaling are likely integrated and coordinated by pbl and p190, both spatially and temporally, so as to establish precise connections between motoneurons and their muscle targets.
